hydroxycinnamoyl-CoA:anthocyanidin 3,5-diglucoside 5-O-glucoside-6'''-O-hydroxycinnamoyltransferase
KEGG reaction R07931

## Equation
Cyanidin 3,5-O-diglucoside + Caffeoyl-CoA <=> Cyanidin 3-glucoside 5-caffeoylglucoside + CoA

## Compounds
  CoA (C00010, C21H36N7O16P3S)
  Caffeoyl-CoA (C00323, C30H42N7O19P3S)
  Cyanidin 3,5-O-diglucoside (C08639, C27H31O16)
  Cyanidin 3-glucoside 5-caffeoylglucoside (C16372, C36H37O19)

## Substrate-product pairs
  CoA / Caffeoyl-CoA (RC00004)
  Cyanidin 3,5-O-diglucoside / Cyanidin 3-glucoside 5-caffeoylglucoside (RC00041)

## Pathways
  Anthocyanin biosynthesis (map00942)

## Enzymes
  anthocyanin 5-(6'''-hydroxycinnamoyltransferase) (EC 2.3.1.153)

## Orthologs
  anthocyanin 5-aromatic acyltransferase (K12936)
